BioModels BIOMD0000001044: Csikasz-Nagy2006 - Mammalian Cell Cycle model

Organism: Mammalia
Publication: PMID 16581849
Annotated as: Reactome R-HSA-1640170, NCIT:C12958, GO:0007049

Analysis of a generic model of eukaryotic cell-cycle regulation. Csikász-Nagy A , Battogtokh D , Chen KC , Novák B , Tyson JJ Biophys. J. [2006 Jun],90(12 ):4361-79
PMID: 16581849
Abstract:
We propose a protein interaction network for the regulation of DNA synthesis and mitosis that emphasizes the universality of the regulatory system among eukaryotic cells. The idiosyncrasies of cell cycle regulation in particular organisms can be attributed, we claim, to specific settings of rate constants in the dynamic network of chemical reactions. The values of these rate constants are determined ultimately by the genetic makeup of an organism. To support these claims, we convert the reaction mechanism into a set of governing kinetic equations and provide parameter values (specific to budding yeast, fission yeast, frog eggs, and mammalian cells) that account for many curious features of cell cycle regulation in these organisms. Using one-parameter bifurcation diagrams, we show how overall cell growth drives progression through the cell cycle, how cell-size homeostasis can be achieved by two different strategies, and how mutations remodel bifurcation diagrams and create unusual cell-division phenotypes. The relation between gene dosage and phenotype can be summarized compactly in two-parameter bifurcation diagrams. Our approach provides a theoretical framework in which to understand both the universality and particularity of cell cycle regulation, and to construct, in modular fashion, increasingly complex models of the networks controlling cell growth and division.

Compartments: cell (size 1) NCIT:C12958

Species
- APC: initial 0.328373; fixed; UniProt Q9H1A4 ANAPC1
- APCp: symbol APCP; initial 0.671627; UniProt Q9H1A4 ANAPC1
- BCKI: initial 0; UniProt Q22197 cki-1
- Cdc14: initial 0.660587; fixed; UniProt Q00684 CDC14
- Cdc20A: initial 0.660587; UniProt Q12834 CDC20; NCIT:C45329
- Cdc20i: initial 0.0185535; UniProt Q12834 CDC20; NCIT:C45422
- Cdc20T: initial 0.67914; fixed
- Cdc25p: symbol Cdc25P; initial 0.100205; fixed; UniProt P30304 CDC25A
- Cdh1: initial 0.999236; UniProt Q9UM11 FZR1
- Cdh1i: initial 0.000764251; fixed; UniProt Q9UM11 FZR1; NCIT:C45422
- CKI: initial 0.295408; UniProt P46527 CDKN1B
- CKIT: initial 0.624288; fixed; UniProt P46527 CDKN1B
- CycA: initial 0.00994045; UniProt P20248 CCNA2
- CycAT: initial 0.0270942; fixed; UniProt P20248 CCNA2
- CycB: initial 0.166841; UniProt P14635 CCNB1
- CycBT: initial 0.176656; fixed; UniProt P14635 CCNB1
- CycD: initial 0.0587108; fixed; UniProt P24385 CCND1
- CycE: initial 0.0776051; UniProt P24864 CCNE1
- CycET: initial 0.389331; fixed; UniProt P24864 CCNE1
- Mass: initial 1.17422
- pB: initial 0.00981487; UniProt P06400 RB1
- pBCKI: initial 0; UniProt P06400 RB1; UniProt P46527 CDKN1B
- preMPF: initial 0.00981487; fixed; UniProt Q8NHZ8 CDC26
- TFB: initial 0.883353; fixed; UniProt Q5AFP3 MCM1
- TFE: initial 0.0414658; fixed; UniProt Q01094 E2F1
- TFI: initial 0.360758; fixed; UniProt Q9UUB7 swi5
- TriA: initial 0.0171538; UniProt P46527 CDKN1B; UniProt P20248 CCNA2
- TriB: initial 0; fixed; UniProt P46527 CDKN1B; UniProt P06400 RB1
- TriE: initial 0.311726; UniProt P24864 CCNE1; UniProt P46527 CDKN1B
- Wee1: initial 0.944031; fixed; UniProt P30291 WEE1

Reactions
1. Mass accumulation: (nothing) => Mass
   rate = cell * Function_for_Mass_accumulation(Mass, MaxMass, cell, mu)
   NCIT:C16402
2. Synthesis of CycB: (nothing) => CycB
   rate = cell * Function_for_Synthesis_of_MPF(Vsb, cell)
3. Deg. of MPF: CycB => (nothing)
   rate = cell * Function_for_Deg__of_MPF(CycB, Vdb, cell)
4. activation of MPF from pB by Cdc25: pB => CycB
   rate = cell * Function_for_activation_of_MPF_from_pB_by_Cdc25(V25, cell, pB)
5. inactivation of MPFby Wee1: CycB => pB
   rate = cell * Function_for_inactivation_of_MPFby_Wee1(CycB, Vwee, cell)
6. Assoc. of MPF with CKI: CycB + CKI => BCKI
   rate = cell * Function_for_assoc__of_MPF_with_CKI(CKI, CycB, cell, kassb)
7. dissoc1 of BCKI: BCKI => CycB + CKI
   rate = cell * Function_for_dissoc1(BCKI, cell, kdissb)
8. Deg. of pB: pB => (nothing)
   rate = cell * Function_for_deg__of_pB(Vdb, cell, pB)
9. Assoc. of pB with CKI: pB + CKI => pBCKI
   rate = cell * Function_for_assoc__of_pB_with_CKI(CKI, cell, kassb, pB)
10. dissoc2 of pBCKI: pBCKI => pB + CKI
   rate = cell * Function_for_dissoc2(cell, kdissb, pBCKI)
11. Cdc25 action: pBCKI => BCKI
   rate = cell * Function_for_Cdc25_action(V25, cell, pBCKI)
12. BCKI phosphophorylation by Wee1: BCKI => pBCKI
   rate = cell * Function_for_Wee1_action(BCKI, Vwee, cell)
13. Deg. of CycB moeity  in BCKI: BCKI => CKI
   rate = cell * Function_for_Deg__of_CycB_moeity__in_BCKI(BCKI, Vdb, cell)
14. Deg. of CKI moeity in BCKI: BCKI => CycB
   rate = cell * Function_for_Deg__of_CKI_moeity_in_BCKI(BCKI, Vdi, cell)
15. Deg. of pB moeity in pBCKI: pBCKI => CKI
   rate = cell * Function_for_Deg__of_pB_moeity_in_pBCKI(Vdb, cell, pBCKI)
16. Deg. of CKI moeity in pBCKI: pBCKI => pB
   rate = cell * Function_for_Deg__of_CKI_moeity_in_pBCKI(Vdi, cell, pBCKI)
17. Synthesis of CKI: (nothing) => CKI
   rate = cell * Function_for_Synthesis_of_CKI(Vsi, cell)
18. Deg. of CKI: CKI => (nothing)
   rate = cell * Function_for_Deg__of_CKI(CKI, Vdi, cell)
19. Assoc. of CKI with CycA: CKI + CycA => TriA
   rate = cell * Function_for_Assoc__of_CKI_with_CycA(CKI, CycA, cell, kassa)
20. dissoc3 of TriA: TriA => CKI + CycA
   rate = cell * Function_for_dissoc3(TriA, cell, kdissa)
21. Deg. of CKI moeity in TriA: TriA => CycA
   rate = cell * Function_for_Deg__of_CKI_moeity_in_TriA(TriA, Vdi, cell)
22. Deg. of CycA moeity in TriA: TriA => CKI
   rate = cell * Function_for_Deg__of_CycA_moeity_in_TriA(TriA, Vda, cell)
23. Assoc. of CKI with CycE: CKI + CycE => TriE
   rate = cell * Function_for_Assoc__of_CKI_with_CycE(CKI, CycE, cell, kasse)
24. dissoc4 of TriE: TriE => CKI + CycE
   rate = cell * Function_for_dissoc4(TriE, cell, kdisse)
25. Deg. of CKI moeity in TriE: TriE => CycE
   rate = cell * Function_for_Deg__of_CKI_moeity_in_TriE(TriE, Vdi, cell)
26. Deg. of CycE moeity in TriE: TriE => CKI
   rate = cell * Function_for_Deg__of_CycE_moeity_in_TriE(TriE, Vde, cell)
27. Synthesis of CycA by TFE: (nothing) => CycA
   rate = cell * Function_for_Synthesis_of_CycA_by_TFE(Vsa, cell)
28. Deg. of CycA: CycA => (nothing)
   rate = cell * Function_for_Deg__of_CycA(CycA, Vda, cell)
29. Synthesis of CycE by TFE: (nothing) => CycE
   rate = cell * Function_for_Synthesis_of_CycE_by_TFE(Vse, cell)
30. Deg. of CycE: CycE => (nothing)
   rate = cell * Function_for_Deg__of_CycE(CycE, Vde, cell)
31. activation of APCP: APC => APCp
   modifier: CycB (raises the rate)
   rate = cell * Function_for_activation_of_APCP(APC, CycB, Jaie, cell, kaie)
32. inactivation of APCp: APCp => APC
   rate = cell * Function_for_inactivation1(APCP, Jiie, cell, kiie)
33. Synthesis of Cdc20i: (nothing) => Cdc20i
   modifier: CycB (raises the rate)
   rate = cell * Function_for_Synthesis_of_Cdc20i(CycB, J20, cell, ks20a, ks20b, n20)
34. Deg. of Cdc20i: Cdc20i => (nothing)
   rate = cell * Function_for_Deg__of_Cdc20i(Cdc20i, cell, kd20)
35. activation of Cdc20i: Cdc20i => Cdc20A
   modifier: APCp (raises the rate)
   rate = cell * Function_for_activation_of_Cdc20i(APCP, Cdc20i, Ja20, cell, ka20)
36. inactivation of Cdc20A: Cdc20A => Cdc20i
   rate = cell * Function_for_inactivation2(Cdc20A, Ji20, cell, ki20)
37. Deg.of CDC20A: Cdc20A => (nothing)
   rate = cell * Function_for_degradation(Cdc20A, cell, kd20)
38. activation of Cdh1: Cdh1i => Cdh1
   rate = cell * Function_for_activation_of_Cdh1(Cdh1i, Jah1, Vah1, cell)
39. inactivation  of Cdh1: Cdh1 => Cdh1i
   rate = cell * Function_for_inactivation__of_Cdh1(Cdh1, Jih1, Vih1, cell)

Rules and equations
- APC = APCT - APCP
- Cdc14 = Cdc20A
- Cdc20T = Cdc20i + Cdc20A
- Cdc25P = GK(ka25a + ka25b * CycB, ki25a + ki25b * Cdc14, Ja25, Ji25)
- Cdh1i = Cdh1T - Cdh1
- CKIT = CKI + BCKI + pBCKI + TriA + TriE
- TFB = GK(kafb * CycB, kifb, Jafb, Jifb)
- TFI = GK(kafi * Cdc14, kifi + kifib * CycB, Jafi, Jifi)
- TriB = BCKI + pBCKI
- Wee1 = GK(kaweea + kaweeb * Cdc14, kiweea + kiweeb * CycB, Jawee, Jiwee)
- V25 = k25a + k25b * Cdc25P
- Vah1 = kah1a + kah1b * Cdc14
- Vda = kdaa + (kdab + kdac) * Cdc20A + kdac * Cdc20i
- Vdb = kdb + kdbh * Cdh1 + kdbc * Cdc20A
- Vde = kde + kdee * CycE + kdea * CycA + kdeb * CycB
- Vitf = kitf + kitfa * CycA + kitfb * CycB
- Vsb = (ksba + ksbb * TFB) * Mass
- Vsi = ksia + ksib * TFI
- Vwee = kweea + kweeb * Wee1
- CycAT = CycA + TriA
- CycBT = CycB + pB + BCKI + pBCKI
- CycD = CycD0 * Mass
- Vatf = katf + katfa * CycA + katfe * CycE + katfd * CycD
- TFE = GK(Vatf, Vitf, Jatf, Jitf)
- Vdi = (kdi + kdia * CycA + kdib * CycB + kdie * CycE + kdid * CycD) / (1 + k14di * Cdc14)
- Vih1 = kih1 + kih1a * CycA + kih1b * CycB + kih1e * CycE + kih1d * CycD
- Vsa = (ksaa + ksab * TFE) * Mass
- Vse = (ksea + kseb * TFE) * Mass
- CycET = CycE + TriE
- preMPF = pB + pBCKI

Functions
- Mass_Action_1(k1, S1) = k1 * S1
- MichaelisMenten(M1, J1, k1, S1) = k1 * S1 * M1 / (J1 + S1)
- Function_for_Synthesis_of_MPF(Vsb, cell) = Vsb / cell
- Function_for_Deg__of_MPF(CycB, Vdb, cell) = Mass_Action_1(Vdb, CycB) / cell
- Function_for_activation_of_MPF_from_pB_by_Cdc25(V25, cell, pB) = Mass_Action_1(V25, pB) / cell
- Function_for_inactivation_of_MPFby_Wee1(CycB, Vwee, cell) = Mass_Action_1(Vwee, CycB) / cell
- Function_for_dissoc1(BCKI, cell, kdissb) = Mass_Action_1(kdissb, BCKI) / cell
- Function_for_deg__of_pB(Vdb, cell, pB) = Mass_Action_1(Vdb, pB) / cell
- GK(A1, A2, A3, A4) = 2 * A4 * A1 / (A2 - A1 + A3 * A2 + A4 * A1 + ((A2 - A1 + A3 * A2 + A4 * A1)^2 - 4 * (A2 - A1) * A4 * A1)^(1 / 2))
- Mass_Action_2(k1, S1, S2) = k1 * S1 * S2
- Function_for_assoc__of_pB_with_CKI(CKI, cell, kassb, pB) = Mass_Action_2(kassb, pB, CKI) / cell
- Function_for_dissoc2(cell, kdissb, pBCKI) = Mass_Action_1(kdissb, pBCKI) / cell
- Function_for_Cdc25_action(V25, cell, pBCKI) = Mass_Action_1(V25, pBCKI) / cell
- Function_for_Wee1_action(BCKI, Vwee, cell) = Mass_Action_1(Vwee, BCKI) / cell
- Function_for_Deg__of_CycB_moeity__in_BCKI(BCKI, Vdb, cell) = Mass_Action_1(Vdb, BCKI) / cell
- Function_for_Deg__of_CKI_moeity_in_BCKI(BCKI, Vdi, cell) = Mass_Action_1(Vdi, BCKI) / cell
- Function_for_Deg__of_pB_moeity_in_pBCKI(Vdb, cell, pBCKI) = Mass_Action_1(Vdb, pBCKI) / cell
- Function_for_Deg__of_CKI_moeity_in_pBCKI(Vdi, cell, pBCKI) = Mass_Action_1(Vdi, pBCKI) / cell
- Function_for_Synthesis_of_CKI(Vsi, cell) = Vsi / cell
- Function_for_Deg__of_CKI(CKI, Vdi, cell) = Mass_Action_1(Vdi, CKI) / cell
- Function_for_Assoc__of_CKI_with_CycA(CKI, CycA, cell, kassa) = Mass_Action_2(kassa, CKI, CycA) / cell
- Function_for_dissoc3(TriA, cell, kdissa) = Mass_Action_1(kdissa, TriA) / cell
- Function_for_Deg__of_CKI_moeity_in_TriA(TriA, Vdi, cell) = Mass_Action_1(Vdi, TriA) / cell
- Function_for_Deg__of_CycA_moeity_in_TriA(TriA, Vda, cell) = Mass_Action_1(Vda, TriA) / cell
- Function_for_Assoc__of_CKI_with_CycE(CKI, CycE, cell, kasse) = Mass_Action_2(kasse, CKI, CycE) / cell
- Function_for_dissoc4(TriE, cell, kdisse) = Mass_Action_1(kdisse, TriE) / cell
- Function_for_Deg__of_CKI_moeity_in_TriE(TriE, Vdi, cell) = Mass_Action_1(Vdi, TriE) / cell
- Function_for_Deg__of_CycE_moeity_in_TriE(TriE, Vde, cell) = Mass_Action_1(Vde, TriE) / cell
- Function_for_Synthesis_of_CycA_by_TFE(Vsa, cell) = Vsa / cell
- Function_for_Deg__of_CycA(CycA, Vda, cell) = Mass_Action_1(Vda, CycA) / cell
- Function_for_Synthesis_of_CycE_by_TFE(Vse, cell) = Vse / cell
- Function_for_Deg__of_CycE(CycE, Vde, cell) = Mass_Action_1(Vde, CycE) / cell
- Function_for_activation_of_APCP(APC, CycB, Jaie, cell, kaie) = MichaelisMenten(CycB, Jaie, kaie, APC) / cell
- Function_for_inactivation1(APCP, Jiie, cell, kiie) = MichaelisMenten(1, Jiie, kiie, APCP) / cell
- Function_for_Deg__of_Cdc20i(Cdc20i, cell, kd20) = Mass_Action_1(kd20, Cdc20i) / cell
- Function_for_activation_of_Cdc20i(APCP, Cdc20i, Ja20, cell, ka20) = MichaelisMenten(APCP, Ja20, ka20, Cdc20i) / cell
- Function_for_inactivation2(Cdc20A, Ji20, cell, ki20) = MichaelisMenten(1, Ji20, ki20, Cdc20A) / cell
- Function_for_degradation(Cdc20A, cell, kd20) = Mass_Action_1(kd20, Cdc20A) / cell
- Function_for_activation_of_Cdh1(Cdh1i, Jah1, Vah1, cell) = MichaelisMenten(Vah1, Jah1, 1, Cdh1i) / cell
- Function_for_inactivation__of_Cdh1(Cdh1, Jih1, Vih1, cell) = MichaelisMenten(Vih1, Jih1, 1, Cdh1) / cell
- Mass_Action_0(k1) = k1
- Function_for_Mass_accumulation(Mass, MaxMass, cell, mu) = Mass_Action_0(mu * Mass * (1 - Mass / MaxMass)) / cell
- Function_for_assoc__of_MPF_with_CKI(CKI, CycB, cell, kassb) = Mass_Action_2(kassb, CycB, CKI) / cell
- Function_for_Synthesis_of_Cdc20i(CycB, J20, cell, ks20a, ks20b, n20) = Mass_Action_0(ks20a + ks20b * CycB^n20 / (J20^n20 + CycB^n20)) / cell

Parameters
APCT = 1; Cdh1T = 1; CycD0 = 0.05; J20 = 1; Ja20 = 0.005; Ja25 = 0.1; Jafb = 0.1; Jafi = 88; Jah1 = 0.01; Jaie = 0.01; Jatf = 0.01; Jawee = 0.05
Ji20 = 0.005; Ji25 = 0.1; Jifb = 0.1; Jifi = 88; Jih1 = 0.01; Jiie = 0.01; Jitf = 0.01; Jiwee = 0.05; k14di = 0; k25b = 5; k25a = 0.01; ka20 = 0.5
ka25b = 1; ka25a = 0; kafb = 1; kafi = 88; kah1b = 3.5; kah1a = 0.18; kaie = 0.07; kassa = 25; kassb = 0; kasse = 50; katf = 0; katfa = 0.3
katfd = 3; katfe = 0.5; kaweeb = 0; kaweea = 0.3; kd20 = 0.15; kdab = 2; kdaa = 0.02; kdac = 0; kdb = 0.005; kdbc = 0.1; kdbh = 2; kde = 0.01
kdea = 0.5; kdeb = 0.5; kdee = 0.1; kdi = 0.8; kdia = 5; kdib = 5; kdid = 0; kdie = 5; kdissa = 1; kdissb = 0; kdisse = 1; KEZ = 0.2
ki20 = 0.25; ki25b = 0; ki25a = 0.3; kifb = 0.1; kifi = 88; kifib = 88; kih1 = 0; kih1a = 0.2; kih1b = 1; kih1d = 0; kih1e = 0.1; kiie = 0.18
kitf = 0.25; kitfa = 0.1; kitfb = 0.1; kiweeb = 1; kiweea = 0; ks20b = 0.15; ks20a = 0; ksab = 0.025; ksaa = 0; ksbb = 0.03; ksba = 0.01; kseb = 0.18
ksea = 0.01; ksib = 0; ksia = 1.8; kweeb = 0.2; kweea = 0.02; MaxMass = 10000; mu = 0.005; n20 = 1

Events
- Event: when CycB - KEZ < 0, set Mass = 0.5 * Mass